Pathway figure: Scheme of GSH deficiency-elicited reprogramming of hepatic metabolic machinery in response to alcohol consumption
Paper: Glutathione deficiency-elicited reprogramming of hepatic metabolism protects against alcohol-induced steatosis. Ying Chen, et al. Free Radic Biol Med. ;143:127-139. PMC6848780, F7
Text mining of the figure suggests these Homo sapiens genes: GCLM

Caption: Compared with the WT liver, the GSH-deficient (due to loss of GCLM) liver exhibits intrinsic metabolic changes (green shaded area) involving the metabolism of amino acids, lipid, fatty acids, and glucose. They represent metabolic adaptations largely mediated by transcriptional mechanisms. The GSH-deficient (Gclm-KO) liver is acetyl-CoA enriched, as a result of increased production from pyruvate oxidation and fatty acid oxidation, and reduced flux to de novo lipogenesis. Following chronic alcohol consumption, these metabolic adaptations remain functional and are supplemented by unique metabolic changes occurring in the ethanol-exposed Gclm-KO liver (orange shaded area), including increased acetyl-CoA flux to N-acetylation of amino acids and hexosamine biosynthesis, elevated production of glutamate (that boosts GSH biosynthesis and serves as an alternative sink for ethanol-derived acetyl group), induction of the glucuronate pathway (that contributes to ethanol metabolism), and induction of nucleotide biosynthesis (that feeds into hexosamine biosynthesis and glucuronic acid pathways). Post-transcriptional mechanisms likely play a larger role in mediating metabolic adaptations upon ethanol exposure. Such coordinate reprograming of hepatic metabolic machinery serves to protect Gclm-KO mice against alcohol-induced steatosis. Hepatic levels of metabolites (circles) or activities of metabolic pathways (boxes) in Gclm-KO mice that are higher (red outlined) or lower (blue outlined) than WT mice are shown. Grey bands with arrows indicate metabolic flux of metabolites. Lines terminated by solid diamonds indicate cellular source for downstream metabolic pathways.
